Type: protein
Organism: Homo sapiens

Targets:
- [this protein] destabilizes ATG4B by ubiquitination. PMID 23093945
- [this protein] destabilizes CFTR by ubiquitination. PMID 21148293
- [this protein] down-regulates the activity of JKAMP by ubiquitination. PMID 19269966
- [this protein] destabilizes MAVS by ubiquitination at Lys362, Lys461. PMID 20483786
- [this protein] down-regulates the quantity of PXN by ubiquitination. PMID 12861019
- [this protein] destabilizes SLC26A4 by ubiquitination. PMID 22750442
- [this protein] destabilizes STING1 by ubiquitination at Lys150. PMID 19285439

Regulator: RNF5
Identifier: Q99942
Protein name: E3 ubiquitin-protein ligase RNF5